EC 2.4.1.314: ginsenoside Rd glucosyltransferase

Class: Transferases (EC 2.-.-.-) > Glycosyltransferases (EC 2.4.-.-) > Hexosyltransferases (EC 2.4.1.-)
Reaction catalysed:
- (20S)-ginsenoside Rd + UDP-alpha-D-glucose = (20S)-ginsenoside Rb1 + UDP + H(+)
Rhea reactions: (20S)-ginsenoside Rd + UDP-alpha-D-glucose = (20S)-ginsenoside Rb1 + UDP + H(+) (RHEA:20872)
Comments:
- The glucosyl group forms a 1->6 bond to the glucosyloxy moiety at C-20 of ginsenoside Rd.
- Isolated from sanchi ginseng (Panax notoginseng).
